Curated chemical-gene interactions, Comparative Toxicogenomics Database
Organism: Homo sapiens

The compound results in decreased activity of protein:
- SLC5A2 (PMID 21128592)

Compound: 4-chloro-3-(4-cyclopropylbenzyl)-1-(xylopyranosyl)-1H-indole (MeSH C562239)
